Pathway figure: PANOS care pathway with its supporting workforce and technological infrastructure
Paper: Parkinson Network Eastern Saxony (PANOS): Reaching Consensus for a Regional Intersectoral Integrated Care Concept for Patients with Parkinson’s Disease in the Region of Eastern Saxony, Germany. Kai F. Loewenbrück, et al. J Clin Med. 2020 Sep;9(9):2906. PMC7563971, F2

Caption: The PANOS care pathway with its supporting workforce and technological infrastructure.
